OptFlux repository model iSR432: Glycolysis/Gluconeogenesis
Organism: an organism that the file does not name
2 reactions.

reaction | equation | compartment | EC | gene rule | PMID
phosphoenolpyruvatesynthase | ATP C10H12N5O13P3 + H2O + Pyruvate => AMP C10H12N5O7P + 2 H+ + Phosphoenolpyruvate + Phosphate | cytosol | 2.7.9.2 | - | -
Phosphofructokinase | ATP C10H12N5O13P3 + tag6p-D => ADP C10H12N5O10P2 + H+ + tagdp-D | cytosol | 2.7.1.11 | - | -